Causal activity model. Organism: Homo sapiens.

1. corticotropin-releasing hormone activity, enabled by CRH [PMID 32004469]
   input: CRHR1 [PMID 32004469]
   occurs in: extracellular region [PMID 2839838]
   part of: positive regulation of corticotropin secretion (part of general adaptation syndrome) [PMID 11329063]
   directly positively regulates (+) step 2 (CRHR1 corticotrophin-releasing factor receptor activity) [PMID 32004469]
2. corticotrophin-releasing factor receptor activity, enabled by CRHR1 [PMID 32004469]
   input: GNAS [PMID 32004469]
   occurs in: plasma membrane [PMID 18292205]
   part of: adenylate cyclase-activating G protein-coupled receptor signaling pathway (part of positive regulation of corticotropin secretion (part of general adaptation syndrome)) [PMID 32004469]
   directly positively regulates (+) step 3 (GNAS G protein activity) [PMID 37963465]
3. G protein activity, enabled by GNAS [PMID 17110384]
   occurs in: cytoplasmic side of plasma membrane [PMID 12135370]
   part of: adenylate cyclase-activating G protein-coupled receptor signaling pathway [PMID 32698187]
   directly positively regulates (+) step 4 (ADCY6 adenylate cyclase activity) [PMID 17110384]
4. adenylate cyclase activity, enabled by ADCY6 [PMID 17916776, PMID 23842570]
   output: 3',5'-cyclic AMP [PMID 17916776, PMID 23842570]
   part of: adenylate cyclase-activating G protein-coupled receptor signaling pathway [PMID 17110384]
   indirectly positively regulates (+) step 5 (POMC hormone activity) [PMID 17916776, PMID 23842570]
5. hormone activity, enabled by POMC [PMID 8392067]
   input: MC4R [PMID 8392067]
   occurs in: extracellular region [PMID 8392067]
   part of: negative regulation of appetite [PMID 14764818]

Gene products: ADCY6, CRH, CRHR1, GNAS, MC4R, POMC

Model: Whole body adaptation to stress following activation of CRHR1 by CRH, leading to signaling via G-alpha-s ("stimulatory", activating adenylate cyclase) (Human).